HBV HBx to CREB-mediated transcription
KEGG network element N00544, Homo sapiens
Type: Pathogen

## Definition
X -> CREBBP == (CREB+ATF2) => (CXCL8,PCNA)

## Steps
(1) X activates CREBBP.
(2) CREBBP forms a complex with (CREB+ATF2) ((CREB3, CREB1, ATF2, ATF6B, CREB3L4, ATF4, CREB3L2, CREB3L3, CREB3L1, CREB5)+ATF2).
(3) (CREB+ATF2) induces expression of (CXCL8,PCNA).

## Perturbants
K21854 (X)  X; HBV protein X

## Genes
CREBBP; CREB binding protein (GeneID 1387)
CREB3; cAMP responsive element binding protein 3 (GeneID 10488)
CREB1; cAMP responsive element binding protein 1 (GeneID 1385)
ATF2; activating transcription factor 2 (GeneID 1386)
ATF6B; activating transcription factor 6 beta (GeneID 1388)
CREB3L4; cAMP responsive element binding protein 3 like 4 (GeneID 148327)
ATF4; activating transcription factor 4 (GeneID 468)
CREB3L2; cAMP responsive element binding protein 3 like 2 (GeneID 64764)
CREB3L3; cAMP responsive element binding protein 3 like 3 (GeneID 84699)
CREB3L1; cAMP responsive element binding protein 3 like 1 (GeneID 90993)
CREB5; cAMP responsive element binding protein 5 (GeneID 9586)
CXCL8; C-X-C motif chemokine ligand 8 (GeneID 3576)
PCNA; proliferating cell nuclear antigen (GeneID 5111)

## Network maps
Hepatocellular carcinoma (nt06263)
Hepatitis B virus (HBV) (nt06162)

## Pathways
Hepatitis B (hsa05161)

## Diseases
Hepatocellular carcinoma (H00048)

## References
Benhenda S et al. Hepatitis B virus X protein molecular functions and its role in virus life cycle and pathogenesis. Adv Cancer Res 103:75-109 (2009) doi:10.1016/S0065-230X(09)03004-8
Cougot D et al. The hepatitis B virus X protein functionally interacts with CREB-binding protein/p300 in the regulation of CREB-mediated transcription. J Biol Chem 282:4277-87 (2007) doi:10.1074/jbc.M606774200
